# Linvencorvir (USAN/INN)
KEGG drug D12503

## Properties
* Formula: C29H35FN6O5S
* Exact mass: 598.2374
* Mol weight: 598.69

## Efficacy
* Antiviral, HVB capsid assembly modulator

## Targets
* HBV capsid protein

## Pathways of the targets
* Viral genome structure (ko03230)
* Hepatitis B (ko05161)

## Classification
* Antimicrobials > Antivirals > Entry, fusion or uncoating inhibitor > HBV core protein inhibitor

## Comment
* Treatment of chronic hepatitis B

## Cross-references
* CAS: 1808248-05-6
* PubChem: 497620916
* PDB-CCD: OTI[PDBj]
